Relations of Homo sapiens ADH1B in Comparative Toxicogenomics Database, through Pathway Commons
Gene-to-gene relations here were derived automatically, often by joining two papers through a shared chemical. They need not mean that one gene acts on the other.

ADH1B catalyses a step that follows the step catalysed by ADH1C [PMID 2296157, 4436331, 8460164, 9806434, 9823300, 11128434 and 6 more]; ADH4 [PMID 2296157, 4436331, 8460164, 9806434, 9823300, 11128434 and 6 more]; ALDH2 [PMID 10940605, 23220590]; CGA [PMID 22285649, 23220590]; CYP2E1 [PMID 1537826, 2296157, 8853285, 9823300, 12071861, 15987839 and 3 more].
ADH1B catalyses a step that precedes the step catalysed by ALDH1A1 [PMID 9982, 224930, 270680, 427099, 1755855, 1985938 and 19 more]; ALDH1B1 [PMID 7779080, 12726989, 15499379]; ALDH2 [PMID 8512495, 8850269, 9273829, 10631996, 10780266, 10826103 and 12 more]; ALDH3A1 [PMID 2296157, 3466164, 6487654, 9823300, 10424772, 11762128 and 7 more]; ALDH9A1 [PMID 2296157, 6487654, 9823300, 11762128, 12071861, 12592711 and 4 more]; CYP2E1 [PMID 8627510, 10826103, 12726989, 15499379].
ADH1B changes the state of ALDH3B1 [PMID 15499379, 20699116]; CASP3 [PMID 15499379, 35158046]; CSF2 [PMID 14619338, 15499379]; CXCL8 [PMID 15499379]; NFKB1 [PMID 10799556, 15499379]; NFKB2 [PMID 10799556, 15499379]; NFKBIA [PMID 10799556, 15499379]; PARP1 [PMID 15499379, 35158046]; PTK2 [PMID 14722101, 15499379, 16814256]; RELA [PMID 10799556, 15499379].
ADH1B controls consumption of 9-cis-retinal [PMID 17279314]; acetaldehyde [PMID 23220590]; all-trans-retinal [PMID 17279314]; all-trans-retinoic acid [PMID 17279314]; ethanol [PMID 9982, 270680, 427099, 1755855, 1985938, 4504607 and 12 more]; ethylene glycol [PMID 21167143]; methanol [PMID 9806434, 11128434, 11762128, 12592711, 21167143]; propan-2-ol [PMID 12726989, 21167143].
ADH1B controls production of acetaldehyde [PMID 9982, 270680, 427099, 1755855, 1985938, 4504607 and 9 more].
ADH1B has its expression controlled by AHR [PMID 27055685]; ARNT [PMID 27055685].
ADH1B has its state changed by ABCC1 [PMID 12018890, 23052202, 26598702]; AQP9 [PMID 15336539, 16968895, 19100828, 23563754, 25953102, 26598702]; CSF3 [PMID 22940758, 26598702]; CYP2C19 [PMID 20443640, 24350712, 27464947]; CYP3A4 [PMID 20443640, 27464947]; CYP3A5 [PMID 20443640, 27464947]; CYP3A7 [PMID 20443640, 27464947]; SLC2A1 [PMID 17064664, 26598702].
ADH1B is affected by 17beta-estradiol [PMID 20106945]; 2,2',5,5'-tetrachlorobiphenyl [PMID 36804509]; 2,3,7,8-tetrachlorodibenzodioxine [PMID 20106945, 26159488, 27055685]; 3,3',4,4',5-pentachlorobiphenyl [PMID 27055685]; 3,3',5-triiodo-L-thyronine [PMID 15507505]; 3-methylcholanthrene [PMID 27055685]; 4,4'-sulfonyldiphenol [PMID 34186270]; 5-Hydroxythalidomide; Arsenic Trioxide [PMID 26598702]; Bisphenol B [PMID 34186270]; CGP 52608 [PMID 28238834]; CH-223191 [PMID 27055685]; N-Nitrosopyrrolidine [PMID 32234424]; O-methyleugenol [PMID 32234424]; Resveratrol [PMID 22056336]; Selenium [PMID 19244175]; aflatoxin B1 [PMID 20106945, 27153756]; benzo[a]pyrene [PMID 27901495, 32234424]; bisphenol A [PMID 31601247, 34186270]; bisphenol F [PMID 34186270]; bosentan [PMID 29761207]; cadmium atom [PMID 35301059]; cimetidine [PMID 23220590]; clothianidin [PMID 31626844]; cyclosporin A [PMID 20106945].
ADH1B is affected by cylindrospermopsin [PMID 30905859]; dexamethasone [PMID 25047013]; endosulfan [PMID 26159488]; entinostat [PMID 27188386]; ethanol [PMID 22056336]; fipronil [PMID 27091632]; flucloxacillin; fomepizole [PMID 12296966, 12726989, 21167143]; fulvestrant [PMID 31601247]; lead(0) [PMID 19921347]; leflunomide [PMID 28988120]; nickel atom [PMID 25583101]; perfluorononanoic acid [PMID 32588087]; perfluorooctane-1-sulfonic acid [PMID 27153767]; perfluorooctanoic acid [PMID 27153767]; phenobarbital [PMID 19084549]; progesterone [PMID 20864642, 21795739]; sodium arsenite [PMID 29301061]; thimerosal [PMID 27188386]; troglitazone [PMID 25572481]; valproic acid [PMID 28001369, 29154799, 29501571]; vorinostat [PMID 27188386].
ADH1B is in a complex with RORA.